Schematic Model of Sugar Supply to Pollen Tubes
Glucose Uptake via STP Transporters Inhibits in Vitro Pollen Tube Growth in a HEXOKINASE1-Dependent Manner in Arabidopsis thaliana. Theresa Rottmann, et al. Plant Cell. 2018 Sep;30(9):2057-2081. PMC6181011, F12

Schematic Model of Sugar Supply to Pollen Tubes. Sucrose delivered into cells of the stigma or transmitting tissue of the style from source tissues is unloaded into the apoplast via SWEET9/SWEET10 or cleaved by intracellular invertases. Sucrose can either be taken up into pollen tubes via SUC transporters or its monosaccharide components are taken up after cleavage by cell wall invertases (cwINV) through PMTs and STPs. Sucrose and monosaccharides derived from extracellular invertase activity contribute to pollen tube growth as signaling molecules, osmotic components or substrates for glycolysis and cell wall synthesis. Release of additional glucose from pistil cells via SWEET1 increases the glucose to fructose ratio in the apoplastic space. After uptake into pollen tubes via STPs glucose activates a signaling pathway through HXK1 localized at mitochondria or in the nucleus. Eventually, this results in the deceleration of pollen tube growth. Activated HXK1 additionally downregulates expression of STP4, STP8, and STP10. In the equimolar presence of glucose and fructose, the glucose signaling pathway is repressed.

Possible Homo sapiens genes, matched automatically to the figure's text: TUBE1, GBA3, SLC50A1
